a 2'-deoxyadenosine in DNA (cpd42280) in ModelSEED biochemistry

Formed in:
- O2 + 2-Oxoglutarate + an N(6)-methyl-2'-deoxyadenosine in DNA <=> CO2 + Succinate + Formaldehyde + a 2'-deoxyadenosine in DNA (rxn52814)
Consumed in:
- S-Adenosyl-L-methionine + a 2'-deoxyadenosine in DNA <=> S-Adenosyl-homocysteine + H+ + an N(6)-methyl-2'-deoxyadenosine in DNA (rxn48962)
- O2 + NH3 + Acetyl-CoA + Donor-H2 + a 2'-deoxyadenosine in DNA <=> 2 H2O + CoA + H+ + Sulfur-Acceptors + a N(6)-methylcarbamoyl-2'-deoxyadenosine in DNA (rxn55984)